# Succinic acid
Organism: Mus musculus

Receptors in cell-cell communication lists:
Slc13a5 (Na(+)/citrate cotransporter): listed by MEBOCOST; metabolite transporter; PMID 31882442
Sucnr1 (Succinate receptor 1): listed by MEBOCOST; metabolite receptor; PMID 25352636, 34270263, 33916314, 26808164, 33279412, 34301438, 29894669, 34233171
Trpc6 (Short transient receptor potential channel 6): listed by MEBOCOST; metabolite receptor